apo-4'-lycopenoate (cpd23650) in ModelSEED biochemistry

formula C35H45O2, charge -1, mass 498.0; SMILES CC(C)=CCC/C(C)=C/C=C/C(C)=C/C=C/C(C)=C/C=C/C=C(C)/C=C/C=C(C)/C=C/C=C(\C)C(=O)[O-]; InChIKey AWXQRWPOQLJGPZ-MTXADBHRSA-M

Synonyms: apo-4'-lycopenoic acid

MetaCyc CPD-12937

Formed in:
- H2O + apo-4'-lycopenal + NAD-P-OR-NOP <=> NADPH + H+ + apo-4'-lycopenoate (rxn22302, EC 1.2.1.-)
Consumed in:
- apo-4'-lycopenoate => Neurosporaxanthin (rxn22304, EC 2.5.1.-)